Reaction: GDP-beta-L-colitose + N-acetyl-alpha-D-galactosaminyl-diphospho-ditrans,octacis-undecaprenol + 2 GDP-alpha-D-mannose + UDP-N-acetyl-alpha-D-glucosamine = Cytoplasmic O antigen group O:18 repeat unit on undecaprenyl diphosphate carrier + UDP + 3 GDP
Not balanced or not checked.
Compounds:
- GDP-beta-L-colitose (MNXM1093015; biggM:gdpcol)
- N-acetyl-alpha-D-galactosaminyl-diphospho-ditrans,octacis-undecaprenol (MNXM1094356; biggM:udcdpgalnac)
- GDP-alpha-D-mannose (MNXM1104188; chebi:57527), C16H23N5O16P2, charge -2, SMILES NC1=NC2=C(N=CN2[C@@H]2O[C@H](COP(=O)([O-])OP(=O)([O-])O[C@H]3O[C@H](CO)[C@@H](O)[C@H](O)[C@@H]3O)[C@@H](O)[C@H]2O)C(=O)N1
- UDP-N-acetyl-alpha-D-glucosamine (MNXM1104529; chebi:57705), C17H25N3O17P2, charge -2, SMILES CC(=O)N[C@H]1[C@@H](OP(=O)([O-])OP(=O)([O-])OC[C@H]2O[C@@H](N3C=CC(=O)NC3=O)[C@H](O)[C@@H]2O)O[C@H](CO)[C@@H](O)[C@@H]1O
- Cytoplasmic O antigen group O:18 repeat unit on undecaprenyl diphosphate carrier (MNXM1094357; biggM:udcdpgalnac_a13_gal_b1_3_b13_gal_a12)
- UDP (MNXM1102128; chebi:58223), C9H11N2O12P2, charge -3, SMILES O=C1C=CN([C@@H]2O[C@H](COP(=O)([O-])OP(=O)([O-])[O-])[C@@H](O)[C@H]2O)C(=O)N1
- GDP (MNXM1103285; chebi:58189), C10H12N5O11P2, charge -3, SMILES NC1=NC2=C(N=CN2[C@@H]2O[C@H](COP(=O)([O-])OP(=O)([O-])[O-])[C@@H](O)[C@H]2O)C(=O)N1

The same reaction in each source database:
- BiGG: 3 GDP C10H12N5O11P2 + UDP C9H11N2O12P2 + Cytoplasmic O antigen group O:18 repeat unit on undecaprenyl diphosphate carrier = 2 GDP-D-mannose + UDP-N-acetyl-D-glucosamine + N-acetyl-alpha-D-galactosaminyl-diphospho-ditrans,octacis-undecaprenol + GDP-beta-L-colitose

Names: Lumped glycosyltransferase reactions in Oag 50 repeat unit formation

Source identifiers: BiGG GTLOA50
MetaNetX MNXR157944
